MNXR201579: reaction in the MetaNetX namespace

Reaction: an aromatic L-alpha-amino acid [side 1] + 3,3'-diiodo-L-thyronine [side 2] = an aromatic L-alpha-amino acid [side 2] + 3,3'-diiodo-L-thyronine [side 1]
Mass and charge balanced. Transport between compartments.
Compounds:
- an aromatic L-alpha-amino acid (MNXM152258; chebi:84824), C2H4NO2*, charge 0, SMILES [*][C@H]([NH3+])C(=O)[O-]
- 3,3'-diiodo-L-thyronine (MNXM732211; chebi:176514), C15H13I2NO4, charge 0, SMILES [NH3+][C@@H](CC1=CC(I)=C(OC2=CC=C(O)C(I)=C2)C=C1)C(=O)[O-]

The same reaction in each source database:
- Rhea 71427: 3,3'-diiodo-L-thyronine(out) + an aromatic L-alpha-amino acid(in) = 3,3'-diiodo-L-thyronine(in) + an aromatic L-alpha-amino acid(out)
